NADH to dimethyl sulfoxide electron transfer

Organism: Escherichia coli K-12 MG1655
Source: EcoCyc 27.1

Identifier: PWY0-1348
Pathway class: Anaerobic Respiration; Electron Transfer
Evidence: experimental
References: PMID 2832366, 2544558, 3280546, 2989249, 8892824, 9063459

Summary:
In the anaerobic respiratory chain formed by NADH dehydrogenase I (NDH-1) and dimethyl sulfoxide (DMSO) reductase the transfer of electrons from NADH to DMSO is coupled to the generation of a proton-motive force across the cytoplasmic membrane. 

Anaerobic respiration on DMSO is coupled to the formation of a proton gradient [PMID 2989249]. Anaerobic growth of E. coli with DMSO operates preferentially with NDH-I [PMID 9063459]. By analogy to the related enzyme from mitochondria, NDH-I is thought to function as a proton pump translocating 4H+ per NADH oxidised (2e-) [H+/e- = 2] however a lower ratio of 3H+/2e- has also been proposed [PMID 8892824, 22392981]. DMSO reductase does not contribute to proton potential and thus proton pumping by NDH-I is the only mechanism for proton motive force (PMF) generation in anaerobic NADH → DMSO respiration [PMID 8892824, 9063459]. Menaquinone serves as the redox mediator during anaerobic respiration with DMSO [PMID 2204318].

Reaction steps:
1. a menaquinone + 5 H+ [in] + NADH [in] => 4 H+ [out] + a menaquinol + NAD+ [in] (EC 7.1.1; RXN0-5388; location: inner membrane (sensu Gram-negative Bacteria))
   enzyme: NADH:menaquinone oxidoreductase (H+-transporting), encoded by nuoB (b2287) + nuoC (b2286) + nuoE (b2285) + nuoF (b2284) + nuoG (b2283) + nuoI (b2281) + nuoN (b2276) + nuoM (b2277) + nuoL (b2278) + nuoK (b2279) + nuoJ (b2280) + nuoH (b2282) + nuoA (b2288); evidence: experimental, PMID 9063459, 27118783
2. a menaquinol + dimethyl sulfoxide [out] => a menaquinone + dimethyl sulfide [out] + H2O [out] (EC 1.8.5.3; DIMESULFREDUCT-RXN; location: inner membrane (sensu Gram-negative Bacteria))
   enzyme: dimethyl sulfoxide reductase, encoded by dmsC (b0896) + dmsB (b0895) + dmsA (b0894); cofactors: [4Fe-4S] iron-sulfur cluster, bis(guanylyl molybdopterin cofactor); activated by Fe2+; Km chlorate 7750 µM, L-methionine S-oxide 470 µM, tetrahydrothiophene 1-oxide 600 µM, 4-picoline N-oxide 1000 µM, nicotinamide N-oxide 500 µM, dimethyl sulfoxide 180 µM; kcat dimethyl sulfoxide 79.9 /s; evidence: experimental, PMID 3280546, 1917829

Genes (16): nuoB, nuoC, nuoE, nuoF, nuoG, nuoI, nuoN, nuoM, nuoL, nuoK, nuoJ, nuoH, nuoA, dmsC, dmsB, dmsA
